TSC22D2 (Homo sapiens): relations recorded in Comparative Toxicogenomics Database
Pathway Commons computed the links between genes from records about chemicals. Many just mean that two genes share a chemical or a treatment in the cited papers.

TSC22D2 has its expression controlled by NOG [PMID 27188386]; TGFB1 [PMID 30165855].
TSC22D2 is affected by (-)-epigallocatechin 3-gallate [PMID 22079256]; 17beta-estradiol [PMID 30165855, 31614463]; 2-methylcholine [PMID 21179406]; Arsenic Trioxide [PMID 20458559]; FR900359 [PMID 37730182]; Licochalcone B [PMID 33647349]; N(alpha)-methyl-L-tryptophan [PMID 31054353]; Silver [PMID 26014281]; Vitamin E [PMID 19244175]; Zinc deficiency [PMID 18593933]; benzo[a]pyrene [PMID 27901495]; bisphenol A [PMID 32981897]; cadmium atom [PMID 35301059]; cisplatin [PMID 27392435]; copper(II) sulfate [PMID 19549813]; coumarin [PMID 35688186]; crocidolite asbestos [PMID 18687144]; cyclosporin A [PMID 20106945, 25562108]; diazinon [PMID 22964155]; dorsomorphin [PMID 27188386]; doxorubicin [PMID 29803840]; ethyl methanesulfonate [PMID 23649840]; formaldehyde [PMID 20655997]; fulvestrant [PMID 31601247]; hydrogen peroxide [PMID 23410634].
TSC22D2 is affected by hydroquinone O-beta-D-glucopyranoside [PMID 17103032]; ivermectin [PMID 32959892]; leflunomide [PMID 28988120]; menadione [PMID 23410634]; methylisothiazolinone [PMID 31629900]; naphthoquinone [PMID 23811387]; ozone [PMID 35430440]; paracetamol [PMID 21420995, 29067470, 33387578]; phenylmercury acetate [PMID 26272509, 27188386]; potassium chromate [PMID 22079256]; silicon dioxide [PMID 25351596]; sunitinib [PMID 31533062]; tert-butyl hydroperoxide [PMID 23410634]; trichostatin A [PMID 24935251, 26272509, 27188386]; urethane [PMID 28818685]; valproic acid [PMID 17963808, 25979313, 28001369, 29154799].